N-acetylneuraminate degradation in Streptococcus equi subsp. equi (strain 4047)

Class: Amino-sugar metabolism

Sub-pathway: D-fructose 6-phosphate from N-acetylneuraminate
Step 5 of 5: Glucosamine-6-phosphate deaminase, gene nagB (SEQ_0683), UniProt C0M970, EC 3.5.99.6
  alpha-D-glucosamine 6-phosphate + H2O = beta-D-fructose 6-phosphate + NH4(+) [RHEA:12172]
  Function: Catalyzes the reversible isomerization-deamination of glucosamine 6-phosphate (GlcN6P) to form fructose 6-phosphate (Fru6P) and ammonium ion.
  Evidence for the pathway: by sequence model
